Pathway figure: When does hepatitis B virus meet long-stranded noncoding RNAs?
Paper: When does hepatitis B virus meet long-stranded noncoding RNAs?. Bingxin Lei, et al. Front Microbiol. 2022;13:962186. PMC9479684, F6
Candidate Homo sapiens genes, from OCR of the figure and alias matching: HULC, STAT3, APOBEC3B, MALAT1, IRF3, ROCK1
Candidate Mus musculus genes, from OCR of the figure and alias matching: Stat3, Malat1, Irf3, Rock1

Caption: HBV-related lncRNAs targeting the host genome (Part II). The signaling pathway of IFN-associated lncRNA whose target of action is located in the host genome. Colour blocks indicate different molecules, irregular lines indicate lncRNA, and large double-stranded lines indicate host genomic DNA. Green arrows indicate the upregulation, while red arrows indicate the downregulation.
